spinosyn biosynthesis

Source: MetaCyc pathway diagram

Processes:
1. 22 H+ + 9 malonyl-CoA + NADPH + 2 (S)-methylmalonyl-CoA => coenzyme A + 5 H2O + NADP+ + CO2 + spinosyn macrolactone
2. spinosyn macrolactone + H+ + FAD => FADH2 + 15-oxo spinosyn macrolactone
   catalysed by: SpnJ
3. 15-oxo spinosyn macrolactone => 11-dehydro-15-oxo spinosyn macrolactone + H2O
   catalysed by: SpnM
4. 11-dehydro-15-oxo spinosyn macrolactone => spinosyn tricyclic macrolactone
   catalysed by: SpnF
5. dTDP-β-L-rhamnose + spinosyn tricyclic macrolactone => rhamnosyl tricyclic spinosyn pseudoaglycone + dTDP + H+
   catalysed by: SpnG (needs or is activated by Mg2+) (inhibited by dTDP)
6. rhamnosyl tricyclic spinosyn pseudoaglycone => rhamnosyl tetracyclic spinosyn pseudoaglycone
   catalysed by: SpnL
7. SAM + rhamnosyl tetracyclic spinosyn pseudoaglycone => 2'-O-methyl-rhamnosyl tetracyclic spinosyn pseudoaglycone + H+ + SAH
   catalysed by: SpnI (needs or is activated by Mg2+)
8. 2'-O-methyl-rhamnosyl tetracyclic spinosyn pseudoaglycone + SAM => SAH + 2',3'-O-methyl-rhamnosyl tetracyclic spinosyn pseudoaglycone + H+
   catalysed by: SpnK (needs or is activated by Mg2+)
9. 2',3'-O-methyl-rhamnosyl tetracyclic spinosyn pseudoaglycone + SAM => SAH + 2',3',4'-O-methyl-rhamnosyl tetracyclic spinosyn pseudoaglycone + H+
   catalysed by: SpnH (needs or is activated by Mg2+)
10. 2',3',4'-O-methyl-rhamnosyl tetracyclic spinosyn pseudoaglycone + dTDP-α-D-forosamine => spinosyn A + H+ + dTDP
   catalysed by: SpnP

Identifier: PWY-7100
